POGZ: innate immunity interactions
Curated in InnateDB. Organism: Homo sapiens.

- APP physically associates with POGZ (physical association). protein array, PMID 21832049
- RNF2 (RING1B) physically associates with POGZ (physical association). anti bait coimmunoprecipitation, epithelial cell, prostate gland, PMID 24457600